An enzyme

[Reaction]
  3-hydroxy-4-hydroxymethyl-2-methylpyridine-5-carboxylate + NADPH + H+ + O2 = 2-(acetamidomethylene)-3-(hydroxymethyl)succinate + NADP+

[Reactions in KEGG]
  3-Hydroxy-4-hydroxymethyl-2-methylpyridine-5-carboxylate + Oxygen + NADPH + H+ <=> 2-(Hydroxymethyl)-3-(acetamidomethylene)succinate + NADP+ (R04570)

[Substrates]
  3-hydroxy-4-hydroxymethyl-2-methylpyridine-5-carboxylate; NADPH; H+; O2

[Products]
  2-(acetamidomethylene)-3-(hydroxymethyl)succinate; NADP+

[Pathways]
  Vitamin B6 metabolism (map00750)

Name of this enzyme: 5-pyridoxate monooxygenase
EC 1.14.13.241
Class: Oxidoreductases > Acting on paired donors, with incorporation or reduction of molecular oxygen > With NADH or NADPH as one donor, and incorporation of one atom of oxygen into the other donor
Systematic name: 5-pyridoxate,NADPH:oxygen oxidoreductase (ring-opening)
Also called: 5-pyridoxate,NADPH:oxygen oxidoreductase (decyclizing); 5-pyridoxate oxidase (misleading); 5-pyridoxate dioxygenase (incorrect)

[Comment]
  Contains FAD. The enzyme, characterized from the bacterium Arthrobacter sp. Cr-7, participates in the degradation of pyridoxine (vitamin B6). Although the enzyme was initially thought to be a dioxygenase, oxygen-tracer experiments have suggested that it is a monooxygenase, incorporating only one oxygen atom from molecular oxygen into the product. The second oxygen atom originates from a water molecule, which is regenerated during the reaction and thus does not show up in the reaction equation.

[History]
  EC 1.14.13.241 created 2018 (EC 1.14.12.5 created 1972, incorporated 2018)

[References]
  Sparrow LG et al. The bacterial oxidation of vitamin B6. VII. Purification, properties, and mechanism of action of an oxygenase which cleaves the 3-hydroxypyridine ring. J Biol Chem 244:2590-600 (1969) PMID:4306031
  Nelson MJ and Snell EE. Enzymes of vitamin B6 degradation. Purification and properties of 5-pyridoxic-acid oxygenase from Arthrobacter sp. J Biol Chem 261:15115-20 (1986) PMID:3771566
  Chaiyen P. Flavoenzymes catalyzing oxidative aromatic ring-cleavage reactions. Arch Biochem Biophys 493:62-70 (2010) PMID:19728986
